Text mining of the figure suggests these Homo sapiens genes: CD4, HBZ, FOXP3, CCR4, PLCG1, PRKCB, CARD11, TET2, TP53, EP300, CREBBP, CDKN2A

Caption: Pathogenesis of adult T-cell leukemia/lymphoma (ATL) from HTLV-1 infection. HTLV-1 infects CD4+ T cells, where viral oncoproteins Tax and HBZ drive malignant transformation. Tax activates NF-κB signaling and promotes cytokine release, while HBZ induces FoxP3 expression, conferring a Treg phenotype, facilitating immune evasion. Viral RNA reverse transcribes to DNA and integrates into cellular DNA driving clonal expansion. Accumulation of genetic events - including mutations in TCR-NFκB signaling pathway components, constitutive JAK/STAT activation, NOTCH pathway activation, epigenetic dysregulation and tumor suppressor inactivation - drives progression to overt ATLL. The resulting ATLL cells evade immune surveillance through CCR4 and PD-L1 overexpression, MHC-I downregulation, and induction of T-cell exhaustion. Depending on the balance between oncogenic signaling, immune pressure, and apoptotic responses, these processes culminate in acute, chronic/smoldering, or apoptotic ATLL phenotypes
Paper: Adult T-cell leukemia/lymphoma: molecular pathogenesis, emerging therapies, and future directions. Youssef Samaha, et al. Front Oncol. 2026 Mar 31;16(NA). PMC13076288, F1
Pathway figure: Pathogenesis of adult T-cell leukemia/lymphoma (ATL) from HTLV-1 infection
